SIRT2 regulates mitochondrial dynamics and reprogramming via MEK1-ERK-DRP1 and AKT1-DRP1 axes.
Source: Biofactoid, through Pathway Commons. Organism: Homo sapiens.
Genes (4): AKT1, CRMP1, MAP2K1, MAPK1
The pairs below are inferred automatically from reactions and complexes. Any citations are for those, not for the pair itself.

Relations between its molecules:
- MAP2K1 changes the state of MAPK1 [PMID 1330321, 1381507, 3287375, 7559390, 7651428, 7898932 and 983 more].
- Each of AKT1, MAPK1 controls phosphorylation of CRMP1.
- MAP2K1 controls phosphorylation of MAPK1 [PMID 1330321, 1381507, 7559390, 7651428, 7898932, 7992057 and 938 more].